Reaction: NADH (MNXM10) + H(+) (MNXM1) + (11R)-dihydroartemisinic aldehyde (MNXM9378) = (2E,6E)-farnesol (MNXM727075) + NAD(+) (MNXM8)
Mass and charge balanced.
Compounds:
- NADH (MNXM10; chebi:57945), C21H27N7O14P2, charge -2, SMILES NC(=O)C1=CN([C@@H]2O[C@H](COP(=O)([O-])OP(=O)([O-])OC[C@H]3O[C@@H](N4C=NC5=C4N=CN=C5N)[C@H](O)[C@@H]3O)[C@@H](O)[C@H]2O)C=CC1
- H(+) (MNXM1; mnx:PROTON), H, charge 1, SMILES [H+]
- (11R)-dihydroartemisinic aldehyde (MNXM9378; chebi:64691), C15H24O, charge 0, SMILES CC1=C[C@H]2[C@@H](CC1)[C@H](C)CC[C@H]2[C@@H](C)C=O
- (2E,6E)-farnesol (MNXM727075; chebi:16619), C15H26O, charge 0, SMILES CC(C)=CCC/C(C)=C/CC/C(C)=C/CO
- NAD(+) (MNXM8; chebi:57540), C21H26N7O14P2, charge -1, SMILES NC(=O)C1=CC=C[N+]([C@@H]2O[C@H](COP(=O)([O-])OP(=O)([O-])OC[C@H]3O[C@@H](N4C=NC5=C4N=CN=C5N)[C@H](O)[C@@H]3O)[C@@H](O)[C@H]2O)=C1

The same reaction in each source database:
- ModelSEED: NAD + 2-trans,6-trans-Farnesol = NADH + H+ + (11R)-dihydroartemisinic aldehyde

Names: alcohol dehydrogenase [NAD(P)+]; ALCOHOL-DEHYDROGENASE-NADP+-RXN.c.metaexp.2-TRANS6-TRANS-FARNESOL_CPD-7558_NAD_NADH; alcohol dehydrogenase [NAD(P)]; alcohol:NAD(P)+ oxidoreductase; aldehyde reductase (NADPH/NADH); retinal reductase; alcohol dehydrogenase [NAD(P)(+)]
EC numbers: 1.1.1.71 (alcohol dehydrogenase [NAD(P)(+)])
Source identifiers: ModelSEED rxn35735
MetaNetX MNXR181071
